MurNAc 6-phosphate (cpd15391) in ModelSEED biochemistry

formula C11H17NO11P, charge -3, mass 371.0; SMILES CC(=O)N[C@H]1C(O)O[C@H](COP(=O)([O-])[O-])[C@@H](O)[C@@H]1O[C@H](C)C(=O)[O-]; InChIKey NMEMTQKUEVNSPV-MKFCKLDKSA-K

Synonyms: 2-acetamido-3-O-[(1R)-1-carboxylatoethyl]-2-deoxy-6-O-phosphonato-D-glucopyranose; 2-acetamido-3-O-[(1R)-1-carboxylatoethyl]-2-deoxy-D-glucopyranose 6-phosphate; N-Acetylmuramate 6-phosphate; N-Acetylmuramic acid 6-phosphate; N-acetylmuramate 6-phosphate

KEGG C16698; ChEBI 58722; BiGG acmum6p

Formed in:
- Phosphoenolpyruvate [inside] + N-Acetylmuramate [outside] => Pyruvate [inside] + MurNAc 6-phosphate [inside] (rxn08048)
- H2O + ATP + 1,6-anhydrous-N-Acetylmuramate <=> ADP + H+ + MurNAc 6-phosphate (rxn08136)
- N-Acetylmuramate + Protein N-pros-phosphohistidine <=> Protein histidine + MurNAc 6-phosphate (rxn14191, EC 2.7.1.69)
- H2O + ATP + 1,6-Anhydro-N-acetyl-beta-muramate <=> ADP + H+ + MurNAc 6-phosphate (rxn49651)
- ATP + N-Acetylmuramate <=> ADP + H+ + MurNAc 6-phosphate (rxn53162)
- H2O + 6-phospho-N-acetyl-beta-D-muramate-(1->4)-N-acetyl-D-glucosamine => N-Acetyl-D-glucosamine + MurNAc 6-phosphate (rxn56165)
Consumed in:
- H2O + MurNAc 6-phosphate <=> D-Lactate + N-Acetyl-D-glucosamine 6-phosphate (rxn08044, EC 4.2.1.126)
- H2O + MurNAc 6-phosphate => Phosphate + N-Acetylmuramate (rxn53553)